Organism: Homo sapiens
General function: Involved in GTP binding
Specific function: Hydrolyzes ATP, and can also hydrolyze GTP with lower efficiency. Has lower affinity for GTP.
Domains: MMR_HSR1 (PF01926), YchF-GTPase_C (PF06071)

Associated metabolites:
Guanosine triphosphate; Adenosine triphosphate; Water; ADP; Phosphate

Gene Ontology:
Biological process: ATP catabolic process
Cellular component: nucleolus; cytoplasm
Component: intracellular; cell part
Function: nucleotide binding; gtp binding; guanyl ribonucleotide binding; guanyl nucleotide binding; purine nucleotide binding; binding
Molecular function: hydrolase activity; GTP binding; ATP binding

References:
PMID 14702039, PMID 15489334, PMID 19608861, PMID 11230166, PMID 16959974, PMID 17430889

Protein: Obg-like ATPase 1 (gene OLA1, UniProt Q9NTK5, HMDBP08495, locus 2q31.1); also called GTP-binding protein 9, DNA damage-regulated overexpressed in cancer 45, DOC45